A drug

Properties
- Formula: C6512H10074N1734O2032S46
- Exact mass: 146550.5415
- Mol weight: 146641.14
- Type: Peptide Monoclonal antibody
- Sequence: (Heavy chain) QVQLVESGGG VVQPGRSLRL SCAASGFTFS TYGMHWVRQA PGKGLEWVAV IWDDGSYKYY GDSVKGRFTI SRDNSKNTLY LQMNSLRAED TAVYYCARDG ITMVRGVMKD YFDYWGQGTL VTVSSASTKG PSVFPLAPSS KSTSGGTAAL GCLVKDYFPE PVTVSWNSGA LTSGVHTFPA VLQSSGLYSL SSVVTVPSSS LGTQTYICNV NHKPSNTKVD KRVEPKSCDK THTCPPCPAP ELLGGPSVFL FPPKPKDTLM ISRTPEVTCV VVDVSHEDPE VKFNWYVDGV EVHNAKTKPR EEQYNSTYRV VSVLTVLHQD WLNGKEYKCK VSNKALPAPI EKTISKAKGQ PREPQVYTLP PSREEMTKNQ VSLTCLVKGF YPSDIAVEWE SNGQPENNYK TTPPVLDSDG SFFLYSKLTV DKSRWQQGNV FSCSVMHEAL HNHYTQKSLS LSPGK (Light chain) AIQLTQSPSS LSASVGDRVT ITCRASQDIS SALVWYQQKP GKAPKLLIYD ASSLESGVPS RFSGSESGTD FTLTISSLQP EDFATYYCQQ FNSYPLTFGG GTKVEIKRTV AAPSVFIFPP SDEQLKSGTA SVVCLLNNFY PREAKVQWKV DNALQSGNSQ ESVTEQDSKD STYSLSSTLT LSKADYEKHK VYACEVTHQG LSSPVTKSFN RGEC (Disulfide bridge: H22-H96, H152-H208, H228-L214, H234-H'234, H237-H'237, H269-H329, H375-H433, H'22-H'96, H'152-H'208, H'228-L'214, H'269-H'329, H'375-H'433, L23-L88, L134-L194, L'23-L'88, L'134-L'194)

Efficacy
- Antineoplastic, Anti-epidarmal growth factor receptor antibody

Targets
- EGFR

Pathways of the targets
- MAPK signaling pathway (hsa04010)
- ErbB signaling pathway (hsa04012)
- Pathways in cancer (hsa05200)

Name of this drug: Zalutumumab (USAN/INN)
KEGG drug D10031

Classification
- Target-based classification of drugs > Protein kinases > Receptor tyrosine kinases (RTK) > EGFR family > EGFR

Cross-references
- CAS: 667901-13-5
- PubChem: 135626751
